Relations of Homo sapiens FAM234B in Comparative Toxicogenomics Database, through Pathway Commons
This database curates links between chemicals and genes. Its gene-to-gene pairs are inferred by rule, often only because both genes are linked to the same chemical, so the cited papers may not show a direct effect.

FAM234B has its expression controlled by INS [PMID 28628672].
FAM234B is affected by 17beta-estradiol [PMID 21185374]; 2,3,7,8-tetrachlorodibenzodioxine [PMID 20106945, 21632981]; 3-isobutyl-1-methyl-7H-xanthine [PMID 28628672]; FR900359 [PMID 37730182]; N(alpha)-methyl-L-tryptophan [PMID 31054353]; acrylamide [PMID 32763439]; all-trans-retinoic acid [PMID 33167477]; atrazine [PMID 22378314]; benzo[a]pyrene [PMID 27901495]; bisphenol A [PMID 27685785, 29275510]; bisphenol F [PMID 28628672]; calcitriol [PMID 26485663]; coumarin [PMID 35688186]; dexamethasone [PMID 28628672]; dicrotophos [PMID 28302478]; diethylstilbestrol [PMID 36621641]; folic acid [PMID 21867686]; indometacin [PMID 28628672]; methylmercury chloride [PMID 28001369]; nickel atom [PMID 24768652, 25583101]; quercetin [PMID 35688186]; sunitinib [PMID 31533062]; thimerosal [PMID 27188386]; triclosan [PMID 30510588]; valproic acid [PMID 23179753, 25979313, 27188386, 28001369, 29154799].